Type: peptide

Targets:
PTH1 receptor [PTH1R] (agonist, full agonist; pIC50 7.5; human; PMID 9360953)
PTH2 receptor [PTH2R] (agonist, full agonist; pIC50 7.7; human; PMID 9360953)

Ligand: [Ile5,Trp23,Tyr36]PTHrP-(1-36)-NH2 (human)